PathWhiz transport with no transporter recorded (Escherichia coli)

L-Palmitoylcarnitine: Cytoplasm => Mitochondrial Matrix
Biotin: Extracellular Space => Cytoplasm
Biocytin: Cytoplasm => Extracellular Space
Palmitoleic acid: Periplasmic Space => Cytosol
cis-Vaccenic acid: Periplasmic Space => Cytosol
Palmitic acid: Extracellular Space => Periplasmic Space
Palmitoleic acid: Extracellular Space => Periplasmic Space
cis-Vaccenic acid: Extracellular Space => Periplasmic Space
Glyoxylic acid: Periplasmic Space => Cytosol
(R)-lipoic acid: Periplasmic Space => Cytosol
Caprylic acid: Periplasmic Space => Cytosol
Palmitic acid: Periplasmic Space => Cytosol
Calcium: Periplasmic Space => Cytosol
Phenylacetaldehyde: Periplasmic Space => Cytosol
S-Adenosylmethioninamine: Cytosol => Periplasmic Space
5-Methylthioribose: Cytosol => Periplasmic Space
(S)-Propane-1,2-diol: Cytosol => Periplasmic Space